MNXR201926: reaction in the MetaNetX namespace

Reaction: UTP (MNXM1101474) [side 1] + dCTP (MNXM360) [side 2] = UTP (MNXM1101474) [side 2] + dCTP (MNXM360) [side 1]
Mass and charge balanced. Transport between compartments.
Compounds:
- UTP (MNXM1101474; chebi:46398), C9H11N2O15P3, charge -4, SMILES O=C1C=CN([C@@H]2O[C@H](COP(=O)([O-])OP(=O)([O-])OP(=O)([O-])[O-])[C@@H](O)[C@H]2O)C(=O)N1
- dCTP (MNXM360; chebi:61481), C9H12N3O13P3, charge -4, SMILES NC1=NC(=O)N([C@H]2C[C@H](O)[C@@H](COP(=O)([O-])OP(=O)([O-])OP(=O)([O-])[O-])O2)C=C1

The same reaction in each source database:
- Rhea 73539: dCTP(out) + UTP(in) = dCTP(in) + UTP(out)
